1-(3-(trifluoromethyl)pyridin-2-yl)-N-(4-(trifluoromethylsulfonyl)phenyl)-1,2,3,6-tetrahydropyridine-4-carboxamide
Mus musculus, Comparative Toxicogenomics Database, MeSH C514211

Effects on cell and tissue processes:
- 1-(3-(trifluoromethyl)pyridin-2-yl)-N-(4-(trifluoromethylsulfonyl)phenyl)-1,2,3,6-tetrahydropyridine-4-carboxamide affects the reaction [CNR1 protein affects the reaction [arachidonyl-2-chloroethylamide results in increased calcium ion import]], in Taste Buds, Cells, Cultured (PMID 30241419)
